Organism: Homo sapiens
EC: 1.8.-.-, 1.11.1.-
Location: Cytoplasm; Membrane; Single-pass membrane protein (Probable)
General function: Involved in electron carrier activity
Specific function: Can insert into membranes and form chloride ion channels. Channel activity depends on the pH. Membrane insertion seems to be redox-regulated and may occur only under oxydizing conditions. Modulates the activity of RYR2 and inhibits calcium influx
Domains: Glutaredoxin (PF00462)

## Associated metabolites
Chloride ion

## Pathways
Betazole Action Pathway (SMP00736); Cimetidine Action Pathway (SMP00232); Esomeprazole Action Pathway (SMP00225); Famotidine Action Pathway (SMP00231); Gastric Acid Production (SMP00589); Lafutidine H2-Antihistamine Action (SMP51038); Lansoprazole Action Pathway (SMP00227); Metiamide Action Pathway (SMP00735); Nizatidine Action Pathway (SMP00233); Omeprazole Action Pathway (SMP00226); Pantoprazole Action Pathway (SMP00228); Pirenzepine Action Pathway (SMP00246); Rabeprazole Action Pathway (SMP00229); Ranitidine Action Pathway (SMP00230); Roxatidine acetate Action Pathway (SMP00734)

## Gene Ontology
Component: cell part; membrane
Function: voltage-gated chloride channel activity; catalytic activity; chloride channel activity; anion channel activity; ion channel activity; ion transmembrane transporter activity; substrate-specific transmembrane transporter activity; transmembrane transporter activity; protein disulfide oxidoreductase activity; disulfide oxidoreductase activity; oxidoreductase activity, acting on a sulfur group of donors; electron carrier activity; transporter activity; oxidoreductase activity
Process: transport; ion transport; anion transport; inorganic anion transport; establishment of localization; cell redox homeostasis; cellular homeostasis; chloride transport; cellular process

## References
PMID 14702039, PMID 15489334, PMID 15772651, PMID 12681486, PMID 9339381, PMID 15147738, PMID 15916532, PMID 17945253, PMID 18186468

Protein: Chloride intracellular channel protein 2 (gene CLIC2, UniProt O15247, HMDBP08191); also called XAP121